Organism: Homo sapiens
Source: HGNC, mainclass

Members (6):
1. PRDX1, PRDX2, PRDX3, PRDX4, PRDX5, PRDX6

Category: Peroxiredoxins